Candidate Homo sapiens genes, from OCR of the figure and alias matching: VTN, G3BP2, RET, CDH1, CTNNB1, GSK3B, PTEN, CCNA1, ICAM1, VCAM1, MYC, AXIN2, ZEB1
Candidate Mus musculus genes, from OCR of the figure and alias matching: Vtn, G3bp2, Ret, Cdh1, Ctnnb1, Gsk3b, Pten, Ccna1, Icam1, Vcam1, Myc, Axin2, Zeb1

Caption: Latest advances in the interplay of physical and biochemical signaling pathways leading to transcription in the tumor microenvironment. Changes in the mechanical properties of the tumor microenvironment due to tumor initiation (stress-induced hyperproliferation) and late progression (stiffness-induced fibrosis) in the induction of the activation of two distinct pathways involved in tumorigenic transcription: the β-cat pathway and the Yap/Taz pathway, respectively. Hyperproliferative tumor-growth pressure activates the Ret kinase receptor (Tyr1062 phosphorylated), which in turn leads both to the inhibition of the β-cat interaction with E-cadherin through its phosphorylation of the Y654–β-cat and to the inhibition of β-cat degradation through phosphorylation of the Ser473-Akt and subsequent inactivation of the GSK3β (Ser9 phosphorylated). As a consequence, the cytosolic β-cat concentration increases, favoring its translocation into the nucleus and the transcription of tumorigenic target genes, such as c-myc or zeb-1, in vivo. β-cat also induces the expression of microRNAs (miR-18a) that repress the expression of the tumor suppressor phosphatase and Tensin homologue directly or indirectly via HOAX9. ECM high stiffness induced by late tumor development causes conformational changes in the focal adhesion protein Talin, resulting in the recruitment of Vinculin and subsequent dephosphorylation of the transcriptional coactivator YAP at Ser 127. Dephosphorylated YAP/TAZ then shuttle into the nucleus, where they activate TEA domain family members (TEAD)–mediated gene expression. Activation of the membrane-anchored mechanosensor integrin also promotes Twist phosphorylation at Tyr107, releasing it from the anchoring membrane protein G3BP2, thus promoting its nuclear import and downstream expression of targets contributing to EMT, tumor proliferation, and metastasis. The response is increased through cross talk and cooperation between distinct pathways, i.e., integrin-induced AKT activation by focal adhesion kinase (FAK) also contributes to stabilize β-cat by inhibiting GSK3β. Green arrows or red blunted lines indicate activation or inhibition, respectively. Blue arrows indicate nuclear translocation.
Paper: Mechanotransduction in tumor progression: The dark side of the force. Florence Broders-Bondon, et al. J Cell Biol. 2018 May 7;217(5):1571-1587. PMC5940296, F1
Pathway figure: Latest advances in the interplay of physical and biochemical signaling pathways leading to transcription in the tumor microenvironment
